Ortholog: actin-related protein 7
KEGG ortholog K11767
Symbol: ARP7, SWP61

Genes in model organisms
  Saccharomyces cerevisiae (budding yeast): ARP7
